nap1l1 (ZFIN:ZDB-GENE-030516-2)
Organism: Danio rerio
Type: Gene Ontology causal activity model

Annotated activities:
- nap1l1 acts causally upstream of or within response to yeast [PMID 23947337]